Pyridoxal 5'-phosphate salvage in Rhizobium leguminosarum bv. trifolii (strain WSM2304)

Class: Cofactor metabolism

Sub-pathway: pyridoxal 5'-phosphate from pyridoxamine 5'-phosphate
Step 1 of 1: Pyridoxine/pyridoxamine 5'-phosphate oxidase, gene pdxH (Rleg2_0594), UniProt B5ZSU2, EC 1.4.3.5
  pyridoxamine 5'-phosphate + O2 + H2O = pyridoxal 5'-phosphate + H2O2 + NH4(+) [RHEA:15817]
  pyridoxine 5'-phosphate + O2 = pyridoxal 5'-phosphate + H2O2 [RHEA:15149]
  Cofactors: FMN
  Function: Catalyzes the oxidation of either pyridoxine 5'-phosphate (PNP) or pyridoxamine 5'-phosphate (PMP) into pyridoxal 5'-phosphate (PLP).
  Evidence for the pathway: by sequence model

Sub-pathway: pyridoxal 5'-phosphate from pyridoxine 5'-phosphate
Step 1 of 1: Pyridoxine/pyridoxamine 5'-phosphate oxidase, gene pdxH (Rleg2_0594), UniProt B5ZSU2, EC 1.4.3.5
  pyridoxamine 5'-phosphate + O2 + H2O = pyridoxal 5'-phosphate + H2O2 + NH4(+) [RHEA:15817]
  pyridoxine 5'-phosphate + O2 = pyridoxal 5'-phosphate + H2O2 [RHEA:15149]
  Cofactors: FMN
  Function: Catalyzes the oxidation of either pyridoxine 5'-phosphate (PNP) or pyridoxamine 5'-phosphate (PMP) into pyridoxal 5'-phosphate (PLP).
  Evidence for the pathway: by sequence model
